One subsystem of Salb-GEM, a genome-scale metabolic model of Streptomyces albus J1074: 1 reaction and 1 gene.
The model file names no subsystems; reactions are grouped by the subsystem or pathway that their identifiers have in BiGG, VMH, KEGG or MetaCyc, so a group may be only a fragment of its pathway.

1. spermine synthase, EC 2.5.1.16
   S-Adenosylmethioninamine + Spermidine → 5-Methylthioadenosine + H+ + Spermine  (cytoplasm)
   Genes: XNR_3191
   Note: Included by getModelFromHomology

Subsystem: Urea cycle/amino group metabolism